Fbxo8 (MGI:MGI:1354696)
Organism: Mus musculus
Type: Gene Ontology causal activity model

Annotated activities:
- Fbxo8 acts causally upstream of or within ubiquitin-dependent protein catabolic process [PMID 10531037]
Other statements:
- Fbxo8 (part of ubiquitin ligase complex) [PMID 10531037]